Acetylcholinesterase (AchE) Inhibition leads to Increased Mortality
Key event relationship 452, AOP-Wiki
Upstream event: Acetylcholinesterase (AchE) Inhibition
Downstream event: Increased Mortality

Part of:
- Acetylcholinesterase inhibition leading to acute mortality (AOP 16)

Description:
- Acetylcholinesterase (AChE) inhibition leads to mortality via overstimulation of neuronal cholinergic signalling pathways that control factors essential for respiration (Costa in Casarett and Doull's).

Biological plausibility:
-
Acetylcholinesterase inhibition impacts numerous bodily functions through its effect on the neurotransmitter, acetylcholine. Acetylcholinesterase catalyzes acetylcholine degradation, thereby preventing sustained activation of acetylcholine receptors. Acetylcholine levels controls of respiration and heart rate, skeletal muscle contraction, vasodilation and blood pressure. Thus, biological plausibility that AChE inhibition leads to mortality due to its effect on critical bodily functions, specifically respiration, as well as cardiovascular effects in some cases.
-
The biological plausibility for this KER is backed by numerous lines of evidence.
-
Direct evidence linking AChE inhibition to mortality also comes from controlled studies in the laboratory and field.
-
Further, organophosphate (OP) nerve agents are a class of AChE inhibitors and are amongst the most powerful poisons known to man”. OP nerve agents include soman, sarin, cyclosarin, tabun and VX. Non-experimental evidence linking OPs to mortality in humans is based on OP use in warfare as a biological weapon, during the 1995 Tokoyo terrorist attack, as an agent in suicide attempts, and in laboratory accidents (Figueiredo, 2018).

Empirical evidence:
-
Mammals
-
Rats
-
A review of multiple studies measure AChE brain activity in laboratory mammals and humans following acute OP exposures, found evidence for thresholds or “critical levels” of enzyme activity that caused effects on physiology, behavior, reproduction, and survival and at which exposure of free-living wildlife to AChE inhibitors would be affected. Rats given chronic oral doses of chlorpyrifos displayed a conditioned avoidance response at brain AChE activity below 60 percent (Russel in Grue 1991).
-
In a rat model of acute organophosphate poisoning, animals were dosed with dichlorvos at 3 times LD50 and all animals died. (Gaspari, 2007)
-
A comparison of four OPs in rats showed that lethality correlated with brain AChE inhibition (>90% inhibition) despite differences in potency, and that there were qualitative differences in effects on noncholinergic neurotransmitters (Sivam 1984).
-
Acetylcholinesterase inhibition increased with time of exposure of male bank voles to 350 mg/kg chlorpyrifos, with 93% inhibition and mortality observed at 42 days (Swiergosz-Kowalewska 2014).
-
Humans
-
15 patients died out of 36 patients who ingested organophosphorus insecticide and showed signs of type 2 paralysis (Wadia, 1974).
-
Birds
-
Within one hour of exposure of broiler chicks to dichlorvos or diazinon symptoms indicative of cholinergic poisoning were observed including respiratory difficulty (gasping), tremors and convulsions (Al-Zubaidy et al. 2011). Correlated with these symptoms was an 80-97% inhibition of AChE and mortality in 20-50% of the birds.
-
A study of male and female starlings of three age classes (5 days to >1 year), found that the LD50 for nestlings was about half of the LD50 for adult birds exposed to dicrotophos, with all exposed birds displaying impaired muscle coordination and tremors. AChE inhibition increased as dose increased, and was observed in all three age classes, although to a lesser extent in the nestlings. No sex differences in LC50 or AChE inhibition were observed (Grue 1984).
-
AChE was inhibited from 81.5-92% in the brain of kestrels from day 1 to day 3 of a fenthion exposure, resulting in symptoms typical of AChE poisoning (e.g., paralysis, salivation, tremors, mortality), with a concurrent decrease in the amount of prey consumed (Hunt et al., 1991).
-
American Kestrels given a single dose of methyl parathion suffered hypothermia at 50 percent reduction of brain AChE activity and similarly for plasma activity (Rattner and Franson in Grue 1991).
-
Fish
-
An acute (24 h) exposure of fingerling rainbow trout to acephate found a dose-dependent relationship between inhibition of AChE, respiratory activity, and mortality. The LC50 values ranged from 1880-3160 mg/L, with 76-89% inhibition of AChE in dead fish (at a concentration of 950-4000 mg/L), and significant effects on the heart (significant decrease) and respiration rates (significant increase) at concentrations of 2,000 mg/L (Duangsawasdi M. 1977)
-
Studies evaluating the respiratory-cardiovascular responses in rainbow trout when exposed to malathion and carbaryl, found oxygen uptake, heart rate, and ventilation volume increased with exposure to acutely lethal concentrations (McKim et al. 1987).
-
Sheepshead minnows exposed to acute doses of Guthion, phorate, and parathion showed lethality at brain AChE activity below 17.7% of normal, when 40 to 60% of fish were killed (Coppage 1972).
-
Amphibians
-
Studies with sublethal and lethal methidathion concentrations using day old and premetamorphic tadpoles of Xenopus laevis and other frog species 0.7-94% from 24-96 hr exposure. Similar results were observed in tests conducted with Pelophylax ridibundus and Pseudepidalea viridis (Gungordu 2013).
-
Exposure of Rana temporaria to fenitrothion showed no significant sex differences between male and female frogs with LD50s of 2400 and 2220 mg/kg bw and AChE inhibition of 41% and 36.4% for surviving frogs, respectively (Gromysz-Kalkowska 1993).
-
Invertebrates
-
A study with Red Flour Beetle found that the gene associated with cholinergic functions (Ace1) was expressed at all life-stages, with increases as the organism developed from egg to larva to pupa to adult (Lu 2012).
-
Study of fourth instar Ailanthus silkworm exposed to malathion for 5 days found increased mortality, decreased AChE, and increases in Acetylcholine as compared to controls (Pant 1983).
-
Studies using earthworms (Octolasion lacteum and Lumbricus terrestris) found a significant increase in AChE inhibition and concurrent mortality after exposure to dimethoate and methiocarb, respectively (Velki 2012, Calisi 2011).

Uncertainties and inconsistencies:
-
Development of AChE Tolerance: Under certain circumstances, tolerance to AChE inhibition can develop, instead of mortality. Rats exposed to acutely toxic, near-lethal amounts of AChE inhibitor become tolerant. Adaptation to AChE inhibitor has been described in humans in association with Myasthenia graves, asthenic syndrome, and after long exposure to some insecticides. (Stavinoha, 1969)(The reference listed here references 3 papers on rats published between ‘52-’64).
-
In vivo AChE Inhibition Measurement Challenges
-
Correlating in vivo measures of AChE inhibition with mortality endpoints have not always been successful possibly due to interference from other esterases and partitioning issues across tissues (Wilson 2010).
-
A QSAR (quantitative structure activity relationship) model developed to predict the acute LC50 for rainbow trout (Oncorhynchus mykiss) using the pI50 (concentration that inhibits AChE by 50%) found a statistically relevant linear relationship, but the model only explained 59% of the variation in toxicity observed for the series of carbamates tested (Call et al., 1989). QSAR models to estimate fish toxicity (LC50) for a series of OPs based on the reaction rate constants associated with inhibition of AChE in electric eel did result in a significant model, but the model only explained 23% of the variation in toxicity (De Bruijn and Hermens 1993).
-
Challenges correlating In vivo and In vitro AChE Activity Measurements: Although relationships can be made between the in vitro AChE inhibition and in vivo toxicity values observed for direct acting OPs and carbamates, these relationships typically are not significant (Wilson 2010). Factors contributing to the failure of these correlations include the tissue analyzed, method used to assay AChE or acetylcholine, organism life stage, dose compared to body size, and metabolic differences including detoxification pathways (Wilson 2010; Ludke et al., 1975; Hamadain and Chambers, 2001).

Quantitative understanding:
-
Mammals
-
The relationship between AChE inhibition and lethality was evaluated by comparing mortality dose-response for 7 OPs in guinea pigs, and also for 1 OP (soman) in mice, rats, rabbits, and non-human primates. Regression analysis indicated that 93% of the variation in median lethal doses was explained by their in vitro rate constants for AChE inhibition (Maxwell et al 2006).
-
A dose response curve between percent mortality and the AChE-inhibitor, disulfoton, in Holzman and Charles River rats was used to establish a chronic 10-day LD50 at 1.8 mg/kg. Rats were dosed with 10, 25 or 50 ppm DiSystron.
-
Birds
-
Evaluations of incidents of bird poisonings from OPs and carbamates found that events were correlated with a >50% inhibition of brain AChE, with exposure confirmed by the detection of the pesticide within the stomach contents of the analyzed bird (Fleischli et al., 2004).
-
Fish
-
Statistically significant effects were observed in fish mortality at 80% inhibition of brain AChE, with the maximum inhibition observed at 3-7 days after the first application of chlorpyrifos (Macek et al., 1972).
-
In embryonic zebrafish exposed to 9 uM diazinon for three days, 35% mortality was observed, and some fish displayed developmental malformations (In Yen, 2011 citing Osterauer and Kohler, 2008).
-
A study using zebrafish exposed to chlorpyrifos, resulted in 75-100% mortality at 3-30 uM concentrations, and 80% inhibition of AChE at 0.3 uM from 0-5 dpf. The study also demonstrated an increase in AChE activity in control fish from 0-5 dpf, with 0.3 uM chlorpyrifos significantly inhibiting AChE at 3 dpf (~50%) with inhibition increasing through to 5 dpf (80%) (Yen et al., 2011).

Taxonomic applicability:
Taxonomic Applicability
-
Russom et al performed two parallel approaches to examine AChE sensitivity across multiple taxa: insects, crustaceans, fish, amphibians, mollusks, annelids, and plants. They generated species sensitivity curves from empirical evidence pulled from systemic searches for acute lethality toxicity data for terrestrial and aquatic species in the ECOTOX database. Daphnids were consistently found to be highly sensitive to organophosphates and carbamates. Next, they used the Daphnia pulex AChE protein sequence was used as the query sequence to make cross-species susceptibility predictions. There was strong agreement between the empirical evidence and the species sensitivity predictions based on the protein sequence similarity approach. Insects and crustaceans include the species most sensitive the AChE inhibition, followed by fish and amphibians and then by mollusks and annelids (Russom, 2014; LaLone, 2013).
-
Amongst fish, amphibians, mammals and birds, Wallace summarized comparative sensitivities from multiple studies. Across these groups, birds are highly sensitive to AChE inhibition, mammals are moderately sensitive and fish and amphibians are the least sensitive to AChE inhibition.
Life Stage Applicability
-
Studies in zebrafish have shown that mortality coincides with the onset of organogenesis for dichlorvos and diazinon and with the end of organogenesis/onset of hatching for chlorpyrifos (Watson, 2014)
-
In Xenopus, OP-induced mortality occurs at a time well after organogenesis and before the physiological changes associated with metamorphosis. At the peak of Xenopus mortality, the larva was swimming actively, had a well-developed mouth, and was in the process of developing hind limbs (stage 49) (Watson, 2014)

References:
-
Carey JL, Dunn C, Gaspari RJ., Central respiratory failure during acute organophosphate poisoning. Respir Physiol Neurobiol. 2013 Nov 1;189(2):403-10.
-
Figueiredo TH, Apland JP, Braga MFM, Marini AM. Acute and long-term consequences of exposure to organophosphate nerve agents in humans. Epilepsia. 2018 Oct;59 Suppl 2:92-99. doi: 10.1111/epi.14500. Epub 2018 Aug 29.
-
Kobayashi H, Yuyama A, Kajita T, Shimura K, Ohkawa T, Satoh K. 1985. Effects of insecticidal carbamates on brain acetylcholine content, acetylcholinesterase activity and behavior in mice. Toxicol Lett 29:153–159.
-
Costa. Toxic effects of pesticides. In Casarett and Doull's Toxicology: The Basic Science of Poisons. 9th ed. pp 1055-1106.
-
Grue CE, Shipley BK. 1984. Sensitivity of nestling and adult starling to dicrotophos, an organophosphate pesticide. Environ Res 35:454–465.
-
Li M, Zheng C, Kawada T, Inagaki M, Uemura K, Sugimachi M. Adding the acetylcholinesterase inhibitor, donepezil, to losartan treatment markedly improves long-term survival in rats with chronic heart failure. Eur J Heart Fail. 2014 Oct;16(10):1056-65. doi: 10.1002/ejhf.164. Epub 2014 Sep 8.
-
Wadia, R. S., Sadagopan, C., Amin, R. B., and Sardesai, H.V. 1974. Neurological manifestations of organophosphorus insecticide poisoning. J Neurol Neurosurg Psychiatry. 37(7): 841–847.
-
Gaspari RJ, Paydarfar D. Pathophysiology of respiratory failure following acute dichlorvos poisoning in a rodent model. Neurotoxicology. 2007 May;28(3):664-71.
-
Yen,J., S. Donerly, E.D. Levin, and E.A. Linney","Differential Acetylcholinesterase Inhibition of Chlorpyrifos, Diazinon and Parathion in Larval Zebrafish",Neurotoxicol. Teratol.33(6): 735-741,2011,Fish; MORT/ACHE
-
Behra M, Cousin X, Bertrand C, Vonesch JL, Biellmann D, Chatonnet A, Strähle U. Acetylcholinesterase is required for neuronal and muscular development in the zebrafish embryo. Nat Neurosci. 2002 Feb;5(2):111-8.
-
Sivam, SP, Hoskins, B. Ho, IK. 1984. An assessment of comparative acute toxicity of diisopropylfluorophosphate, tabun, sarin, and soman in relation to cholinergic and GABAergic enzyme activities in rats. Toxicological Sciences, 4(4), 531-538.
-
Swiergosz-Kowalewska, R., Molenda, P., Halota, A. 2014. Effects of chemical and thermal stress on acetylcholinesterase activity in the brain of the bank vole, Myodes glareolus. Ecotoxicology and Environmental Safety, 106, 204-212.
-
Coppage, D.L. 1972. Organophosphate Pesticides: Specific Level of brain AChE inhibition related to death in sheepshead minnows. Transactions of the American Fisheries Society. 101 (3), 534-536.
-
Gungordu,A. 2013. Comparative Toxicity of Methidathion and Glyphosate on Early Life Stages of Three Amphibian Species: Pelophylax ridibundus, Pseudepidalea viridis, and Xenopus laevis. Aquat. Toxicol.140/141, 220-228.
-
Gromysz-Kalkowska, K., Szubartowska, E. 1993. Evaluation of Fenitrothion Toxicity to Rana temporaria L. 50:116-124.
-
Lu Y, Park Y, Gao X, Zhang X, Yoo J, Pang X-P, Jiang H, Zhu KY. 2012. Cholinergic and non-cholinergic functions of two acetylcholinesterase genes revealed by gene-silencing in Tribolium castaneum. Sci Rep 2:1-7.
-
Pant, Radha, and S. K. Katiyar. 1983. “Effect of Malathion and Acetylcholine on the Developing Larvae OfPhilosamia Ricini (Lepidoptera: Saturniidae).” Journal of Biosciences 5 (1): 89–95. https://doi.org/10.1007/BF02702598.
-
Velki,M., and B.K. Hackenberger. 2012. Species-Specific Differences in Biomarker Responses in Two Ecologically Different Earthworms Exposed to the Insecticide Dimethoate. Comp. Biochem. Physiol. C Toxicol. Pharmacol.156(2): 104-112.
-
Calisi, A., Lionetto, M.G., Schettino, T. 2011. Biomarker response in the earthworm Lumbricus terrestris exposed to chemical pollutants. Science of the Total Environment. 409, 4456-4464.
-
Maxwell, D.M., Brecht, K.M., Koplovitz, I., Sweeney, R.E. 2006. Acetylcholinesterase inhibition: does it explain the toxicity of organophosphorus compounds? Archives of Toxicology. 80:756.